4alpha-hydroxymethyl-ergosta-7,24(241)-dien-3beta-ol (cpd23629) in ModelSEED biochemistry

formula C29H48O2, charge 0, mass 428.0; SMILES C=C(CC[C@@H](C)[C@H]1CC[C@H]2C3=CC[C@H]4[C@H](CO)[C@@H](O)CC[C@]4(C)[C@H]3CC[C@]12C)C(C)C; InChIKey QFGCPIMZVWPNNF-KMPIVKRFSA-N

Synonyms: 4alpha-(hydroxymethyl)-5alpha-ergosta-7,24(28)-dien-3beta-ol; 4alpha-hydroxymethyl-ergosta-7,24(24(1))-dien-3beta-ol

MetaCyc CPD-12907; ChEBI 142848

Formed in:
- NADH + O2 + H+ + 24-Methylene lophenol + FERRICYTOCHROME-B5 <=> H2O + NAD + 4alpha-hydroxymethyl-ergosta-7,24(241)-dien-3beta-ol + FERROCYTOCHROME-B5 (rxn22241, EC 1.14.13.-)
- O2 + 2 H+ + 24-Methylene lophenol + 2 FERROCYTOCHROME-B5 <=> H2O + 4alpha-hydroxymethyl-ergosta-7,24(241)-dien-3beta-ol + 2 FERRICYTOCHROME-B5 (rxn42717)
- O2 + 2 H+ + 24-Methylene lophenol + 2 Fe(II)-[cytochrome b5] <=> H2O + 4alpha-hydroxymethyl-ergosta-7,24(241)-dien-3beta-ol + 2 Fe(III)-[cytochrome b5] (rxn54566)
Consumed in:
- NADH + O2 + H+ + 4alpha-hydroxymethyl-ergosta-7,24(241)-dien-3beta-ol + FERRICYTOCHROME-B5 <=> 2 H2O + NAD + 4alpha-formyl-ergosta-7,24(241)-dien-3beta-ol + FERROCYTOCHROME-B5 (rxn22242, EC 1.14.13.-)
- O2 + 2 H+ + 4alpha-hydroxymethyl-ergosta-7,24(241)-dien-3beta-ol + 2 FERROCYTOCHROME-B5 <=> 2 H2O + 4alpha-formyl-ergosta-7,24(241)-dien-3beta-ol + 2 FERRICYTOCHROME-B5 (rxn46397)
- O2 + 2 H+ + 4alpha-hydroxymethyl-ergosta-7,24(241)-dien-3beta-ol + 2 Fe(II)-[cytochrome b5] <=> 2 H2O + 4alpha-formyl-ergosta-7,24(241)-dien-3beta-ol + 2 Fe(III)-[cytochrome b5] (rxn54567)